Candidate Homo sapiens genes, from OCR of the figure and alias matching: LOX, MT-CO1, MT-CO2, PGD, PGF, TBX2
Candidate Mus musculus genes, from OCR of the figure and alias matching: Lox, mt-Co1, mt-Co2, Pgd, H2, Hpgds, Pgf, Tbx2

Caption: Figure 1. Prostaglandin synthesis cascade. Phospholipase A2 (PLA2) releases free fatty acids, including arachidonic acid (AA), from membrane phospholipid stores. From AA, lipoxygenase enzymes synthesize leukotrienes and cytochrome P450 epoxygenases (CYP) synthesize epoxyeicosatrienoic acids. For prostanoid production, AA is metabolized through the cyclooxygenase (COX) pathway by COX1 and COX2, which catalyze the bisoxygenation and cyclization of released AA to form PGG2 as well as the peroxidation of PGG2 to PGH2. PGH2 is then converted by prostaglandin D synthase (PGDS), prostaglandin E synthase (PGES), prostaglandin F synthase (PGFS), prostaglandin I2 synthase (PGIS) and thromboxane A synthase (TXAS) to synthesize PGD2, PGE2, PGF2α, PGI2, and thromboxane A2 (TXA2), respectively.
Paper: Prostaglandin regulation of type 2 inflammation: From basic biology to therapeutic interventions. Oyebola O. Oyesola, et al. Eur J Immunol. ;51(10):2399-2416. PMC8843787, F1
Pathway figure: Prostaglandin regulation of type 2 inflammation: From basic biology to therapeutic interventions
